(Man)1 (*)2
KEGG glycan G10542

## Properties
Composition: (Man)1 (*)2

## Comment
Same as: C00464

## Cross-references
GlyTouCan: G54902DO
